Pathway figure: Role of the IL-2 pathway and the Teff/Treg balance in the tissue
Paper: Breakdown in Peripheral Tolerance in Type 1 Diabetes in Mice and Humans. Lukas T. Jeker, et al. Cold Spring Harb Perspect Med. 2012 Mar;2(3):a007807. PMC3282496, F2
Text mining of the figure suggests these Homo sapiens genes: IL2, IL2RA, ISG20, STAT5A, STAT5B, FOXP3

Caption: Role of the IL-2 pathway and the Teff/Treg balance in the tissue. This figure depicts how the balance of Teff and Tregs and their complex interactions, notably the IL-2 pathway, results in destruction or protection of pancreatic islets (see text for details). A magnified view of the outcome of IL-2 signaling in Tregs is shown at the bottom. In islets or individuals in which protection is dominant (left panel), the Teff/Treg ratio is skewed toward regulation; Teff secrete significant amounts of IL-2; IL-2 binds to the IL-2 receptor, expressed at high levels on Tregs, which triggers a robust IL-2 signaling, including high levels of STAT5 phosphorylation; this, in turn, ultimately results in the transcription of many IL-2 dependent genes, including Foxp3, which are important to maintain their survival at the tissue site. In individuals genetically susceptible to diabetes (right panel), the survival of Tregs in the islets is compromised and they cannot control the Teff pathogenic response; the half-life or levels of secretion of IL-2 by Teff is deficient; IL-2 signaling is reduced because of lower expression of the IL-2 receptor and/or lower STAT5 phosphorylation; this results in altered transcription of IL-2-dependent genes and poor survival of Tregs in the islets.
